Regulon: GltC2 regulon
Species: Bacillus halodurans C-125
Database: RegPrecise 3
Biological process: Glutamate metabolism
Effector: Glutamate; 2-oxoglutarate; RocG, glutamate dehydrogenase
Regulator family: LysR
Regulator locus tag: BH2102
Regulog: GltC2 - Bacillales
Regulator type: Transcription factor
Regulation mode: activator
Size: 2 genes in 2 operons
Method: comparative genomics reconstruction; positions are relative to the first gene's start codon

Regulated operons:
Operon gltC2
  Site: ATTTTATAATTAAAT at -84 (score 5.7)
  gltC2 (BH2102): Transcriptional activator of glutamate synthase, LysR family
Operon gdhA
  Site: ATTTAATTATAAAAT at -134 (score 5.7)
  gdhA (BH2101): NADP-specific glutamate dehydrogenase (EC 1.4.1.4)
